Pathway figure: Model for positioning the root transition zone
Paper: Cytokinin and auxin intersection in root meristems. Elisabeth J Chapman, et al. Genome Biol. 2009;10(2):210-210. PMC2688277, F2

Caption: Model for positioning the root transition zone. (a) In the Arabidopsis root, basipetal auxin transport generates an auxin maximum at the stem-cell niche (STN) where it is required for stem-cell specification [,]. Cell division is confined to the proximal meristem (PM), and cells differentiate and elongate in the elongation differentiation zone (EDZ). The transition zone (TZ) is the boundary between dividing and expanding cells. (b) Meristem size, defined as the number of cells in a cell file in the proximal meristem, is determined by rates of cell division in the meristem and differentiation at the transition zone. Perturbations favoring cell division increase meristem size, whereas those favoring differentiation decrease meristem size. Cell division is maintained in the proximal meristem by the presence of high auxin concentrations. Auxin activity is antagonized in the transition zone by cytokinin synthesized in the vasculature, which induces expression of SHY2 through the AHK3/ARR1, ARR12 cytokinin signaling pathway. SHY2 represses auxin responses and represses PIN expression, limiting lateral auxin transport and enabling cell differentiation and elongation. SHY2 also regulates the cytokinin biosynthesis enzyme IPT5. SHY2 is itself regulated by auxin; it is marked for proteasome degradation through auxin-dependent recognition by the SCFTIR1 complex.
